Spg21 mouse PMID:26978163
Organism: Mus musculus
Type: Gene Ontology causal activity model
Gene products: Spg21

Activities:
1. activity of Spg21 [mutant phenotype: PMID 26978163]
   occurs in: cerebral cortex neuron [PMID 26978163]
   is causally upstream of or within cell growth [mutant phenotype: PMID 26978163]
2. activity of Spg21 [mutant phenotype: PMID 26978163]
   occurs in: cerebral cortex neuron [PMID 26978163]
   is causally upstream of or within neuron maturation [mutant phenotype: PMID 26978163]
3. activity of Spg21 [mutant phenotype: PMID 26978163]
   occurs in: cerebral cortex neuron [PMID 26978163]
   is causally upstream of or within collateral sprouting [mutant phenotype: PMID 26978163]
4. activity of Spg21 [mutant phenotype: PMID 26978163]
   occurs in: cerebral cortex neuron [PMID 26978163]
   is causally upstream of or within response to epidermal growth factor [mutant phenotype: PMID 26978163]
5. activity of Spg21 [mutant phenotype: PMID 26978163]
   is causally upstream of or within neuromuscular process [mutant phenotype: PMID 26978163]
6. activity of Spg21 [mutant phenotype: PMID 26978163]
   is causally upstream of or within locomotory behavior [mutant phenotype: PMID 26978163]
7. activity of Spg21 [mutant phenotype: PMID 26978163]
   is causally upstream of or within gene expression [mutant phenotype: PMID 26978163]
8. activity of Spg21 [mutant phenotype: PMID 26978163]
   is causally upstream of or within epidermal growth factor receptor signaling pathway [mutant phenotype: PMID 26978163]